AVPR2 (arginine vasopressin receptor 2)
Signalling relations curated in SPIKE. Organism: Homo sapiens.

Member of: Rhodopsin-beta (family)